RHEA:23476: indole-3-glycerol-phosphate synthase (part 2 of 2)

Enzyme classification: EC 4.1.1.48, indole-3-glycerol-phosphate synthase
Equation: 1-(2-carboxyphenylamino)-1-deoxy-D-ribulose 5-phosphate + H(+) = (1S,2R)-1-C-(indol-3-yl)glycerol 3-phosphate + CO2 + H2O
Left side:
- 1-(2-carboxyphenylamino)-1-deoxy-D-ribulose 5-phosphate [1-(2-carboxylatophenylamino)-1-deoxy-D-ribulose 5-phosphate(3−)]: CHEBI:58613; formula C12H13NO9P, charge -3; SMILES O=C([O-])c1ccccc1NCC(=O)[C@H](O)[C@H](O)COP(=O)([O-])[O-]
- H(+) [hydron]: CHEBI:15378; formula H, charge 1; SMILES [H+]
Right side:
- (1S,2R)-1-C-(indol-3-yl)glycerol 3-phosphate [(1S,2R)-1-C-(indol-3-yl)glycerol 3-phosphate(2−)]: CHEBI:58866; formula C11H12NO6P, charge -2; SMILES O=P([O-])([O-])OC[C@@H](O)[C@@H](O)c1c[nH]c2ccccc12
- CO2 [carbon dioxide]: CHEBI:16526; formula CO2, charge 0; SMILES O=C=O
- H2O [water]: CHEBI:15377; formula H2O, charge 0; SMILES O
Reaction SMILES (left to right): O=C([O-])C1=CC=CC=C1NCC(=O)[C@H](O)[C@H](O)COP(=O)([O-])[O-].[H+]>>O=P([O-])([O-])OC[C@@H](O)[C@@H](O)C1=CNC2=C1C=CC=C2.O=C=O.[H]O[H]
Status: approved, chemically balanced.
Gene Ontology function: GO:0004425 indole-3-glycerol-phosphate synthase activity
Cross-references: EcoCyc IGPSYN-RXN; MetaCyc IGPSYN-RXN; KEGG R03508

- Methanothermobacter marburgensis (strain ATCC BAA-927 / DSM 2133 / JCM 14651 / NBRC 100331 / OCM 82 / Marburg) (Methanobacterium thermoautotrophicum): trpC, Indole-3-glycerol phosphate synthase (P26939)
- Methanothermobacter thermautotrophicus (strain ATCC 29096 / DSM 1053 / JCM 10044 / NBRC 100330 / Delta H) (Methanobacterium thermoautotrophicum): trpC, Indole-3-glycerol phosphate synthase (O27694)
- Methylocella silvestris (strain DSM 15510 / CIP 108128 / LMG 27833 / NCIMB 13906 / BL2): trpC, Indole-3-glycerol phosphate synthase (B8EJS1; by sequence model)
- Micrococcus luteus (strain ATCC 4698 / DSM 20030 / JCM 1464 / CCM 169 / CCUG 5858 / IAM 1056 / NBRC 3333 / NCIMB 9278 / NCTC 2665 / VKM Ac-2230) (Micrococcus lysodeikticus): trpC, Indole-3-glycerol phosphate synthase (C5CBK6; by sequence model)
- Microcystis aeruginosa (strain NIES-843 / IAM M-2473): trpC, Indole-3-glycerol phosphate synthase (B0JTM2; by sequence model)
- Mycobacterium avium (strain 104): trpC, Indole-3-glycerol phosphate synthase (A0QHH0; by sequence model)
- Mycobacterium bovis (strain ATCC BAA-935 / AF2122/97): trpC, Indole-3-glycerol phosphate synthase (P0A633)
- Mycobacterium bovis (strain BCG / Pasteur 1173P2): trpC, Indole-3-glycerol phosphate synthase (A1KJ27; by sequence model)
- Mycobacterium bovis (strain BCG / Tokyo 172 / ATCC 35737 / TMC 1019): trpC, Indole-3-glycerol phosphate synthase (C1ANN3; by sequence model)
- Mycobacterium leprae (strain Br4923): trpC, Indole-3-glycerol phosphate synthase (B8ZRB9; by sequence model)
- Mycobacterium leprae (strain TN): trpC, Indole-3-glycerol phosphate synthase (Q9X7C7)
- Mycobacterium marinum (strain ATCC BAA-535 / M): trpC, Indole-3-glycerol phosphate synthase (B2HQX7; by sequence model)
- Mycobacterium sp. (strain JLS): trpC, Indole-3-glycerol phosphate synthase (A3Q119; by sequence model)
- Mycobacterium sp. (strain KMS): trpC, Indole-3-glycerol phosphate synthase (A1UHJ6; by sequence model)
- Mycobacterium sp. (strain MCS): trpC, Indole-3-glycerol phosphate synthase (Q1B7H6; by sequence model)
- Mycobacterium tuberculosis (strain ATCC 25177 / H37Ra): trpC, Indole-3-glycerol phosphate synthase (A5U2W7; by sequence model)
- Mycobacterium tuberculosis (strain ATCC 25618 / H37Rv): trpC, Indole-3-glycerol phosphate synthase (P9WFX7)
- Mycobacterium tuberculosis (strain CDC 1551 / Oshkosh): trpC, Indole-3-glycerol phosphate synthase (P9WFX6)
- Mycobacterium ulcerans (strain Agy99): trpC, Indole-3-glycerol phosphate synthase (A0PP28; by sequence model)
- Mycobacteroides abscessus (strain ATCC 19977 / DSM 44196 / CCUG 20993 / CIP 104536 / JCM 13569 / NCTC 13031 / TMC 1543 / L948) (Mycobacterium abscessus): trpC, Indole-3-glycerol phosphate synthase (B1MBV4; by sequence model)
- Mycolicibacterium gilvum (strain PYR-GCK) (Mycobacterium gilvum (strain PYR-GCK)): trpC, Indole-3-glycerol phosphate synthase (A4T9N5; by sequence model)
- Mycolicibacterium paratuberculosis (strain ATCC BAA-968 / K-10) (Mycobacterium paratuberculosis): trpC, Indole-3-glycerol phosphate synthase (Q740P4; by sequence model)
- Mycolicibacterium smegmatis (strain ATCC 700084 / mc(2)155) (Mycobacterium smegmatis): trpC, Indole-3-glycerol phosphate synthase (A0QX95; by sequence model)
- Mycolicibacterium vanbaalenii (strain DSM 7251 / JCM 13017 / BCRC 16820 / KCTC 9966 / NRRL B-24157 / PYR-1) (Mycobacterium vanbaalenii): trpC, Indole-3-glycerol phosphate synthase (A1T8X3; by sequence model)
- Nautilia profundicola (strain ATCC BAA-1463 / DSM 18972 / AmH): trpC, Indole-3-glycerol phosphate synthase (B9LAF4; by sequence model)
- Neisseria gonorrhoeae (strain ATCC 700825 / FA 1090): trpC, Indole-3-glycerol phosphate synthase (Q5F645; by sequence model)
- Neisseria gonorrhoeae (strain NCCP11945): trpC, Indole-3-glycerol phosphate synthase (B4RPF1; by sequence model)
- Neisseria meningitidis serogroup A / serotype 4A (strain DSM 15465 / Z2491): trpC, Indole-3-glycerol phosphate synthase (Q9JSN4; by sequence model)
- Neisseria meningitidis serogroup B (strain ATCC BAA-335 / MC58): trpC, Indole-3-glycerol phosphate synthase (Q9K192; by sequence model)
- Neisseria meningitidis serogroup C / serotype 2a (strain ATCC 700532 / DSM 15464 / FAM18): trpC, Indole-3-glycerol phosphate synthase (A1KRV4; by sequence model)
- Neurospora crassa (strain ATCC 24698 / 74-OR23-1A / CBS 708.71 / DSM 1257 / FGSC 987): trp-1, Multifunctional tryptophan biosynthesis protein (P00908)
- Nitratiruptor sp. (strain SB155-2): trpC, Indole-3-glycerol phosphate synthase (A6Q3P0; by sequence model)
- Nitrobacter hamburgensis (strain DSM 10229 / NCIMB 13809 / X14): trpC, Indole-3-glycerol phosphate synthase (Q1QMJ9; by sequence model)
- Nitrobacter winogradskyi (strain ATCC 25391 / DSM 10237 / CIP 104748 / NCIMB 11846 / Nb-255): trpC, Indole-3-glycerol phosphate synthase (Q3SRJ3; by sequence model)
- Nocardioides sp. (strain ATCC BAA-499 / JS614): trpC, Indole-3-glycerol phosphate synthase (A1SL44; by sequence model)
- Novosphingobium aromaticivorans (strain ATCC 700278 / DSM 12444 / CCUG 56034 / CIP 105152 / NBRC 16084 / F199): trpC, Indole-3-glycerol phosphate synthase (Q2G6R0; by sequence model)
- Oceanobacillus iheyensis (strain DSM 14371 / CIP 107618 / JCM 11309 / KCTC 3954 / HTE831): trpC, Indole-3-glycerol phosphate synthase (Q8ESU2; by sequence model)
- Opitutus terrae (strain DSM 11246 / JCM 15787 / PB90-1): trpC, Indole-3-glycerol phosphate synthase (B1ZW79; by sequence model)
- Paenarthrobacter aurescens (strain TC1): trpC, Indole-3-glycerol phosphate synthase (A1R5S7; by sequence model)
- Paraburkholderia phymatum (strain DSM 17167 / CIP 108236 / LMG 21445 / STM815) (Burkholderia phymatum): trpC, Indole-3-glycerol phosphate synthase (B2JHI8; by sequence model)
- Paraburkholderia phytofirmans (strain DSM 17436 / LMG 22146 / PsJN) (Burkholderia phytofirmans): trpC, Indole-3-glycerol phosphate synthase (B2SZ04; by sequence model)
- Paraburkholderia xenovorans (strain LB400): trpC, Indole-3-glycerol phosphate synthase (Q13TW4; by sequence model)
- Paracidovorax citrulli (strain AAC00-1) (Acidovorax citrulli): trpC, Indole-3-glycerol phosphate synthase (A1TJQ2; by sequence model)
- Parafrankia sp. (strain EAN1pec): trpC, Indole-3-glycerol phosphate synthase (A8LGR8; by sequence model)
- Parasynechococcus marenigrum (strain WH8102): trpC, Indole-3-glycerol phosphate synthase (Q7TTU3; by sequence model)
- Parvibaculum lavamentivorans (strain DS-1 / DSM 13023 / NCIMB 13966): trpC, Indole-3-glycerol phosphate synthase (A7HXZ6; by sequence model)
- Pasteurella multocida (strain Pm70): trpC, Tryptophan biosynthesis protein TrpCF (P57855)
- Pelodictyon phaeoclathratiforme (strain DSM 5477 / BU-1): trpC, Indole-3-glycerol phosphate synthase (B4SDV8; by sequence model)
- Penicillium chrysogenum (Penicillium notatum): trpC, Multifunctional tryptophan biosynthesis protein (P24773)
- Petrotoga mobilis (strain DSM 10674 / SJ95): trpC, Indole-3-glycerol phosphate synthase (A9BHQ5; by sequence model)
- Phanerodontia chrysosporium (White-rot fungus) (Sporotrichum pruinosum): TRPC, Multifunctional tryptophan biosynthesis protein (P25170)
- Phenylobacterium zucineum (strain HLK1): trpC, Indole-3-glycerol phosphate synthase (B4RBX5; by sequence model)
- Phycomyces blakesleeanus: trp1, Multifunctional tryptophan biosynthesis protein (P20409)
- Phytophthora nicotianae (Potato buckeye rot agent) (Phytophthora parasitica): TRP1, Tryptophan biosynthesis protein TRP1 (P24920)
- Pichia angusta (Yeast) (Hansenula polymorpha): Multifunctional tryptophan biosynthesis protein (P09575)
- Picrophilus torridus (strain ATCC 700027 / DSM 9790 / JCM 10055 / NBRC 100828 / KAW 2/3): trpC, Indole-3-glycerol phosphate synthase (Q6L277; by sequence model)
- Polaromonas naphthalenivorans (strain CJ2): trpC, Indole-3-glycerol phosphate synthase (A1VTG7; by sequence model)
- Polaromonas sp. (strain JS666 / ATCC BAA-500): trpC, Indole-3-glycerol phosphate synthase (Q123F4; by sequence model)
- Polynucleobacter asymbioticus (strain DSM 18221 / CIP 109841 / QLW-P1DMWA-1) (Polynucleobacter necessarius subsp. asymbioticus): trpC, Indole-3-glycerol phosphate synthase (A4SV52; by sequence model)
- Polynucleobacter necessarius subsp. necessarius (strain STIR1): trpC, Indole-3-glycerol phosphate synthase (B1XSZ1; by sequence model)
- Priestia megaterium (strain ATCC 12872 / QMB1551) (Bacillus megaterium): trpC, Indole-3-glycerol phosphate synthase (P70937)
- Prochlorococcus marinus (strain AS9601): trpC, Indole-3-glycerol phosphate synthase (A2BSL8; by sequence model)
- Prochlorococcus marinus (strain MIT 9211): trpC, Indole-3-glycerol phosphate synthase (A9BBR3; by sequence model)
- Prochlorococcus marinus (strain MIT 9215): trpC, Indole-3-glycerol phosphate synthase (A8G6A7; by sequence model)
- Prochlorococcus marinus (strain MIT 9301): trpC, Indole-3-glycerol phosphate synthase (A3PED0; by sequence model)
- Prochlorococcus marinus (strain MIT 9303): trpC, Indole-3-glycerol phosphate synthase (A2CB59; by sequence model)
- Prochlorococcus marinus (strain MIT 9312): trpC, Indole-3-glycerol phosphate synthase (Q319J2; by sequence model)
- Prochlorococcus marinus (strain MIT 9313): trpC, Indole-3-glycerol phosphate synthase (Q7TV44; by sequence model)
- Prochlorococcus marinus (strain MIT 9515): trpC, Indole-3-glycerol phosphate synthase (A2BY04; by sequence model)
- Prochlorococcus marinus (strain NATL1A): trpC, Indole-3-glycerol phosphate synthase (A2C462; by sequence model)
- Prochlorococcus marinus (strain NATL2A): trpC, Indole-3-glycerol phosphate synthase (Q46JH4; by sequence model)
- Prochlorococcus marinus (strain SARG / CCMP1375 / SS120): trpC, Indole-3-glycerol phosphate synthase (Q7VAT3; by sequence model)
- Prochlorococcus marinus subsp. pastoris (strain CCMP1986 / NIES-2087 / MED4): trpC, Indole-3-glycerol phosphate synthase (Q7TU64; by sequence model)
- Pseudomonas aeruginosa (strain ATCC 15692 / DSM 22644 / CIP 104116 / JCM 14847 / LMG 12228 / 1C / PRS 101 / PAO1): trpC, Indole-3-glycerol phosphate synthase (P20577)
- Pseudomonas aeruginosa (strain LESB58): trpC, Indole-3-glycerol phosphate synthase (B7V609; by sequence model)
- Pseudomonas aeruginosa (strain UCBPP-PA14): trpC, Indole-3-glycerol phosphate synthase (Q02TB5; by sequence model)
- Pseudomonas entomophila (strain DSM 28517 / CCUG 61470 / CECT 7985 / L48): trpC, Indole-3-glycerol phosphate synthase (Q1IFZ9; by sequence model)
- Pseudomonas fluorescens (strain ATCC BAA-477 / NRRL B-23932 / Pf-5): trpC, Indole-3-glycerol phosphate synthase (Q4K503; by sequence model)
- Pseudomonas fluorescens (strain Pf0-1): trpC, Indole-3-glycerol phosphate synthase (Q3K5V4; by sequence model)
- Pseudomonas fluorescens (strain SBW25): trpC, Indole-3-glycerol phosphate synthase (C3K307; by sequence model)
- Pseudomonas paraeruginosa (strain DSM 24068 / PA7) (Pseudomonas aeruginosa (strain PA7)): trpC, Indole-3-glycerol phosphate synthase (A6UZF2; by sequence model)
- Pseudomonas putida (Arthrobacter siderocapsulatus): trpC, Indole-3-glycerol phosphate synthase (P20578)
- Pseudomonas putida (strain ATCC 47054 / DSM 6125 / CFBP 8728 / NCIMB 11950 / KT2440): trpC, Indole-3-glycerol phosphate synthase (Q88QR6; by sequence model)
- Pseudomonas putida (strain ATCC 700007 / DSM 6899 / JCM 31910 / BCRC 17059 / LMG 24140 / F1): trpC, Indole-3-glycerol phosphate synthase (A5VXL5; by sequence model)
- Pseudomonas putida (strain GB-1): trpC, Indole-3-glycerol phosphate synthase (B0KK35; by sequence model)
- Pseudomonas putida (strain W619): trpC, Indole-3-glycerol phosphate synthase (B1JE34; by sequence model)
- Pseudomonas savastanoi pv. phaseolicola (strain 1448A / Race 6) (Pseudomonas syringae pv. phaseolicola (strain 1448A / Race 6)): trpC, Indole-3-glycerol phosphate synthase (Q48NP7; by sequence model)
- Pseudomonas syringae pv. tomato (strain ATCC BAA-871 / DC3000): trpC, Indole-3-glycerol phosphate synthase (Q88A03; by sequence model)
- Pyrobaculum aerophilum (strain ATCC 51768 / DSM 7523 / JCM 9630 / CIP 104966 / NBRC 100827 / IM2): trpC, Indole-3-glycerol phosphate synthase (Q8ZYX2; by sequence model)
- Pyrobaculum arsenaticum (strain DSM 13514 / JCM 11321 / PZ6): trpC, Indole-3-glycerol phosphate synthase (A4WN19; by sequence model)
- Pyrobaculum neutrophilum (strain DSM 2338 / JCM 9278 / NBRC 100436 / V24Sta) (Thermoproteus neutrophilus): trpC, Indole-3-glycerol phosphate synthase (B1YBK5; by sequence model)
- Pyrococcus abyssi (strain GE5 / Orsay): trpC, Indole-3-glycerol phosphate synthase (Q9V1G3; by sequence model)
- Pyrococcus furiosus (strain ATCC 43587 / DSM 3638 / JCM 8422 / Vc1): trpC, Indole-3-glycerol phosphate synthase (Q8U088; by sequence model)
- Ralstonia nicotianae (strain ATCC BAA-1114 / GMI1000) (Ralstonia solanacearum): trpC2, Indole-3-glycerol phosphate synthase 2 (Q8XS01); trpC1, Indole-3-glycerol phosphate synthase 1 (Q8XVE6)
- Ralstonia pickettii (strain 12J): trpC, Indole-3-glycerol phosphate synthase (B2UDK9; by sequence model)
- Rhizobium etli (strain ATCC 51251 / DSM 11541 / JCM 21823 / NBRC 15573 / CFN 42): trpC, Indole-3-glycerol phosphate synthase (Q2K879; by sequence model)
- Rhizobium etli (strain CIAT 652): trpC, Indole-3-glycerol phosphate synthase (B3Q0L3; by sequence model)
- Rhizobium johnstonii (strain DSM 114642 / LMG 32736 / 3841) (Rhizobium leguminosarum bv. viciae): trpC, Indole-3-glycerol phosphate synthase (Q1MGE1; by sequence model)
- Rhizobium leguminosarum bv. trifolii (strain WSM2304): trpC, Indole-3-glycerol phosphate synthase (B5ZPY7; by sequence model)
- Rhizobium meliloti (strain 1021) (Ensifer meliloti) (Sinorhizobium meliloti): trpC, Indole-3-glycerol phosphate synthase (Q92PR9; by sequence model)
- Rhizobium rhizogenes (strain K84 / ATCC BAA-868) (Agrobacterium radiobacter): trpC, Indole-3-glycerol phosphate synthase (B9JFD8; by sequence model)
- Rhizorhabdus wittichii (strain DSM 6014 / CCUG 31198 / JCM 15750 / NBRC 105917 / EY 4224 / RW1) (Sphingomonas wittichii): trpC, Indole-3-glycerol phosphate synthase (A5VBA0; by sequence model)
- Rhodobacter capsulatus (strain ATCC BAA-309 / NBRC 16581 / SB1003): trpC, Indole-3-glycerol phosphate synthase (Q02584)
- Rhodococcus jostii (strain RHA1): trpC, Indole-3-glycerol phosphate synthase (Q0SHZ5; by sequence model)
- Rhodococcus opacus (strain B4): trpC, Indole-3-glycerol phosphate synthase (C1AT55; by sequence model)
- Rhodopirellula baltica (strain DSM 10527 / NCIMB 13988 / SH1): trpC, Indole-3-glycerol phosphate synthase (Q7UKJ7; by sequence model)
- Rhodopseudomonas palustris (strain BisA53): trpC, Indole-3-glycerol phosphate synthase (Q07NF6; by sequence model)
- Rhodopseudomonas palustris (strain BisB18): trpC, Indole-3-glycerol phosphate synthase (Q215B9; by sequence model)
- Rhodopseudomonas palustris (strain BisB5): trpC, Indole-3-glycerol phosphate synthase (Q136D2; by sequence model)
- Rhodopseudomonas palustris (strain HaA2): trpC, Indole-3-glycerol phosphate synthase (Q2IWB0; by sequence model)
- Rhodopseudomonas palustris (strain TIE-1): trpC, Indole-3-glycerol phosphate synthase (B3Q6M9; by sequence model)
- Rhodospirillum rubrum (strain ATCC 11170 / ATH 1.1.1 / DSM 467 / LMG 4362 / NCIMB 8255 / S1): trpC, Indole-3-glycerol phosphate synthase (Q2RT48; by sequence model)
- Rippkaea orientalis (strain PCC 8801 / RF-1) (Cyanothece sp. (strain PCC 8801)): trpC, Indole-3-glycerol phosphate synthase (B7K0H0; by sequence model)
- Roseiflexus castenholzii (strain DSM 13941 / HLO8): trpC, Indole-3-glycerol phosphate synthase (A7NMZ8; by sequence model)
- Roseiflexus sp. (strain RS-1): trpC, Indole-3-glycerol phosphate synthase (A5USQ4; by sequence model)
- Ruminiclostridium cellulolyticum (strain ATCC 35319 / DSM 5812 / JCM 6584 / H10) (Clostridium cellulolyticum): trpC, Indole-3-glycerol phosphate synthase (B8I0V0; by sequence model)
- Saccharolobus solfataricus (strain ATCC 35092 / DSM 1617 / JCM 11322 / P2) (Sulfolobus solfataricus): trpC, Indole-3-glycerol phosphate synthase (Q06121)
- Saccharomyces cerevisiae (strain ATCC 204508 / S288c) (Baker's yeast): TRP3, Multifunctional tryptophan biosynthesis protein (P00937)
- Saccharopolyspora erythraea (strain ATCC 11635 / DSM 40517 / JCM 4748 / NBRC 13426 / NCIMB 8594 / NRRL 2338): trpC, Indole-3-glycerol phosphate synthase (A4FLL0; by sequence model)
- Salinibacter ruber (strain DSM 13855 / M31): trpC, Indole-3-glycerol phosphate synthase (Q2S1Z5; by sequence model)
- Salmonella typhi: trpC, Tryptophan biosynthesis protein TrpCF (Q8Z7D9)
- Salmonella typhimurium (strain LT2 / SGSC1412 / ATCC 700720): trpC, Tryptophan biosynthesis protein TrpCF (P00910)
- Schizosaccharomyces pombe (strain 972 / ATCC 24843) (Fission yeast): trp1, Multifunctional tryptophan biosynthesis protein (Q92370)
- Shouchella clausii (strain KSM-K16) (Alkalihalobacillus clausii): trpC, Indole-3-glycerol phosphate synthase (Q5WGS3; by sequence model)
- Sinorhizobium fredii (strain NBRC 101917 / NGR234): trpC, Indole-3-glycerol phosphate synthase (C3MCF2; by sequence model)
- Sinorhizobium medicae (strain WSM419) (Ensifer medicae): trpC, Indole-3-glycerol phosphate synthase (A6U9C5; by sequence model)
- Staphylococcus aureus (strain COL): trpC, Indole-3-glycerol phosphate synthase (Q9RL78; by sequence model)
- Staphylococcus aureus (strain JH1): trpC, Indole-3-glycerol phosphate synthase (A6U1J2; by sequence model)
- Staphylococcus aureus (strain JH9): trpC, Indole-3-glycerol phosphate synthase (A5ISQ2; by sequence model)
- Staphylococcus aureus (strain MRSA252): trpC, Indole-3-glycerol phosphate synthase (Q6GH35; by sequence model)
- Staphylococcus aureus (strain MSSA476): trpC, Indole-3-glycerol phosphate synthase (Q6G9I9; by sequence model)
- Staphylococcus aureus (strain MW2): trpC, Indole-3-glycerol phosphate synthase (Q8NWU3; by sequence model)
- Staphylococcus aureus (strain Mu3 / ATCC 700698): trpC, Indole-3-glycerol phosphate synthase (A7X234; by sequence model)
- Staphylococcus aureus (strain Mu50 / ATCC 700699): trpC, Indole-3-glycerol phosphate synthase (P66990; by sequence model)
- Staphylococcus aureus (strain N315): trpC, Indole-3-glycerol phosphate synthase (P66991; by sequence model)
- Staphylococcus aureus (strain NCTC 8325 / PS 47): trpC, Indole-3-glycerol phosphate synthase (Q2FYR6; by sequence model)
- Staphylococcus aureus (strain Newman): trpC, Indole-3-glycerol phosphate synthase (A6QGS2; by sequence model)
- Staphylococcus aureus (strain USA300 / TCH1516): trpC, Indole-3-glycerol phosphate synthase (A8Z242; by sequence model)
- Staphylococcus aureus (strain USA300): trpC, Indole-3-glycerol phosphate synthase (Q2FH66; by sequence model)
- Staphylococcus aureus (strain bovine RF122 / ET3-1): trpC, Indole-3-glycerol phosphate synthase (Q2YXU9; by sequence model)
- Staphylococcus epidermidis (strain ATCC 12228 / FDA PCI 1200): trpC, Indole-3-glycerol phosphate synthase (Q8CPB2; by sequence model)
- Staphylococcus epidermidis (strain ATCC 35984 / DSM 28319 / BCRC 17069 / CCUG 31568 / BM 3577 / RP62A): trpC, Indole-3-glycerol phosphate synthase (Q5HPH2; by sequence model)
- Staphylococcus haemolyticus (strain JCSC1435): trpC, Indole-3-glycerol phosphate synthase (Q4L677; by sequence model)
- Staphylococcus saprophyticus subsp. saprophyticus (strain ATCC 15305 / DSM 20229 / NCIMB 8711 / NCTC 7292 / S-41): trpC, Indole-3-glycerol phosphate synthase (Q49XH6; by sequence model)
- Stenotrophomonas maltophilia (strain K279a): trpC, Indole-3-glycerol phosphate synthase (B2FKL1; by sequence model)
- Stenotrophomonas maltophilia (strain R551-3): trpC, Indole-3-glycerol phosphate synthase (B4SLE8; by sequence model)
- Streptococcus gordonii (strain Challis / ATCC 35105 / BCRC 15272 / CH1 / DL1 / V288): trpC, Indole-3-glycerol phosphate synthase (A8AW03; by sequence model)
- Streptococcus mutans serotype c (strain ATCC 700610 / UA159): trpC, Indole-3-glycerol phosphate synthase (Q8DVF5; by sequence model)
- Streptococcus pneumoniae (strain 70585): trpC, Indole-3-glycerol phosphate synthase (C1C968; by sequence model)
- Streptococcus pneumoniae (strain ATCC 700669 / Spain 23F-1): trpC, Indole-3-glycerol phosphate synthase (B8ZN61; by sequence model)
- Streptococcus pneumoniae (strain ATCC BAA-255 / R6): trpC, Indole-3-glycerol phosphate synthase (Q8DNM6; by sequence model)
- Streptococcus pneumoniae (strain CGSP14): trpC, Indole-3-glycerol phosphate synthase (B2ISS3; by sequence model)
- Streptococcus pneumoniae (strain Hungary19A-6): trpC, Indole-3-glycerol phosphate synthase (B1I7S9; by sequence model)
- Streptococcus pneumoniae (strain JJA): trpC, Indole-3-glycerol phosphate synthase (C1CG44; by sequence model)
- Streptococcus pneumoniae (strain P1031): trpC, Indole-3-glycerol phosphate synthase (C1CMD5; by sequence model)
- Streptococcus pneumoniae (strain Taiwan19F-14): trpC, Indole-3-glycerol phosphate synthase (C1CT53; by sequence model)
- Streptococcus pneumoniae serotype 19F (strain G54): trpC, Indole-3-glycerol phosphate synthase (B5E7M5; by sequence model)
- Streptococcus pneumoniae serotype 2 (strain D39 / NCTC 7466): trpC, Indole-3-glycerol phosphate synthase (Q04IY7; by sequence model)
- Streptococcus pneumoniae serotype 4 (strain ATCC BAA-334 / TIGR4): trpC, Indole-3-glycerol phosphate synthase (Q97P30; by sequence model)
- Streptococcus sanguinis (strain SK36): trpC, Indole-3-glycerol phosphate synthase (A3CLL9; by sequence model)
- Streptococcus thermophilus (strain ATCC BAA-250 / LMG 18311): trpC, Indole-3-glycerol phosphate synthase (Q5M348; by sequence model)
- Streptococcus thermophilus (strain ATCC BAA-491 / LMD-9): trpC, Indole-3-glycerol phosphate synthase (Q03JB9; by sequence model)
- Streptococcus thermophilus (strain CNRZ 1066): trpC, Indole-3-glycerol phosphate synthase (Q5LYI5; by sequence model)
- Streptomyces avermitilis (strain ATCC 31267 / DSM 46492 / JCM 5070 / NBRC 14893 / NCIMB 12804 / NRRL 8165 / MA-4680): trpC, Indole-3-glycerol phosphate synthase (Q82A84; by sequence model)
- Streptomyces coelicolor (strain ATCC BAA-471 / A3(2) / M145): trpC1, Indole-3-glycerol phosphate synthase 1 (O68814); trpC2, Indole-3-glycerol phosphate synthase 2 (Q9Z4X0)
- Streptomyces griseus subsp. griseus (strain JCM 4626 / CBS 651.72 / NBRC 13350 / KCC S-0626 / ISP 5235): trpC, Indole-3-glycerol phosphate synthase (B1W0N8; by sequence model)
- Stutzerimonas stutzeri (strain A1501) (Pseudomonas stutzeri): trpC, Indole-3-glycerol phosphate synthase (A4VHK1; by sequence model)
- Sulfolobus acidocaldarius (strain ATCC 33909 / DSM 639 / JCM 8929 / NBRC 15157 / NCIMB 11770): trpC, Indole-3-glycerol phosphate synthase (Q4J8X3; by sequence model)
- Sulfurimonas denitrificans (strain ATCC 33889 / DSM 1251) (Thiomicrospira denitrificans (strain ATCC 33889 / DSM 1251)): trpC, Indole-3-glycerol phosphate synthase (Q30SM1; by sequence model)
- Sulfurisphaera tokodaii (strain DSM 16993 / JCM 10545 / NBRC 100140 / 7) (Sulfolobus tokodaii): trpC, Indole-3-glycerol phosphate synthase (Q972A1; by sequence model)
- Synechococcus elongatus (strain ATCC 33912 / PCC 7942 / FACHB-805) (Anacystis nidulans R2): trpC, Indole-3-glycerol phosphate synthase (Q8KPR4; by sequence model)
- Synechococcus sp. (strain ATCC 27144 / PCC 6301 / SAUG 1402/1) (Anacystis nidulans): trpC, Indole-3-glycerol phosphate synthase (Q5N575; by sequence model)
- Synechococcus sp. (strain CC9311): trpC, Indole-3-glycerol phosphate synthase (Q0IC57; by sequence model)
- Synechococcus sp. (strain CC9605): trpC, Indole-3-glycerol phosphate synthase (Q3AL94; by sequence model)
- Synechococcus sp. (strain CC9902): trpC, Indole-3-glycerol phosphate synthase (Q3AV87; by sequence model)
- Synechococcus sp. (strain RCC307): trpC, Indole-3-glycerol phosphate synthase (A5GRL0; by sequence model)
- Synechococcus sp. (strain WH7803): trpC, Indole-3-glycerol phosphate synthase (A5GMK4; by sequence model)
- Synechocystis sp. (strain ATCC 27184 / PCC 6803 / Kazusa): trpC, Indole-3-glycerol phosphate synthase (Q55508)
- Syntrophobacter fumaroxidans (strain DSM 10017 / MPOB): trpC, Indole-3-glycerol phosphate synthase (A0LJ58; by sequence model)
- Thermoanaerobacter pseudethanolicus (strain ATCC 33223 / 39E) (Clostridium thermohydrosulfuricum): trpC, Indole-3-glycerol phosphate synthase (B0K8T4; by sequence model)
- Thermoanaerobacter sp. (strain X514): trpC, Indole-3-glycerol phosphate synthase (B0K2U1; by sequence model)
- Thermobifida fusca (strain YX): trpC, Indole-3-glycerol phosphate synthase (Q47QR5; by sequence model)
- Thermococcus kodakarensis (strain ATCC BAA-918 / JCM 12380 / KOD1) (Pyrococcus kodakaraensis (strain KOD1)): trpC, Indole-3-glycerol phosphate synthase (Q9YGB5)
- Thermoplasma acidophilum (strain ATCC 25905 / DSM 1728 / JCM 9062 / NBRC 15155 / AMRC-C165): trpC, Indole-3-glycerol phosphate synthase (Q9HK02)
- Thermoplasma volcanium (strain ATCC 51530 / DSM 4299 / JCM 9571 / NBRC 15438 / GSS1): trpC, Indole-3-glycerol phosphate synthase (Q979V9; by sequence model)
- Thermotoga maritima (strain ATCC 43589 / DSM 3109 / JCM 10099 / NBRC 100826 / MSB8): trpC, Indole-3-glycerol phosphate synthase (Q56319)
- Thiobacillus denitrificans (strain ATCC 25259 / T1): trpC, Indole-3-glycerol phosphate synthase (Q3SGS2; by sequence model)
- Trichodesmium erythraeum (strain IMS101): trpC, Indole-3-glycerol phosphate synthase (Q10ZM7; by sequence model)
- Variovorax paradoxus (strain S110): trpC, Indole-3-glycerol phosphate synthase (C5CKE4; by sequence model)
- Verminephrobacter eiseniae (strain EF01-2): trpC, Indole-3-glycerol phosphate synthase (A1WH73; by sequence model)
- Vibrio cholerae serotype O1 (strain ATCC 39315 / El Tor Inaba N16961): trpCF, Tryptophan biosynthesis protein TrpCF (Q9KST5)
- Vibrio parahaemolyticus serotype O3:K6 (strain RIMD 2210633): trpC, Tryptophan biosynthesis protein TrpCF (P22098)
- Wolinella succinogenes (strain ATCC 29543 / DSM 1740 / CCUG 13145 / JCM 31913 / LMG 7466 / NCTC 11488 / FDC 602W) (Vibrio succinogenes): trpC, Indole-3-glycerol phosphate synthase (Q7M831; by sequence model)
- Xanthobacter versatilis: trpC, Indole-3-glycerol phosphate synthase (A7INK2; by sequence model)
- Xanthomonas campestris pv. campestris (strain 8004): trpC, Indole-3-glycerol phosphate synthase (Q4UZF8; by sequence model)
- Xanthomonas campestris pv. campestris (strain ATCC 33913 / DSM 3586 / NCPPB 528 / LMG 568 / P 25): trpC, Indole-3-glycerol phosphate synthase (Q8PD70; by sequence model)
- Xanthomonas citri pv. citri (strain 306): trpC, Indole-3-glycerol phosphate synthase (Q8PQ47; by sequence model)
- Xanthomonas euvesicatoria pv. vesicatoria (strain 85-10) (Xanthomonas campestris pv. vesicatoria): trpC, Indole-3-glycerol phosphate synthase (Q3BYB5; by sequence model)
- Xanthomonas oryzae pv. oryzae (strain MAFF 311018): trpC, Indole-3-glycerol phosphate synthase (Q2NYD7; by sequence model)
- Xanthomonas oryzae pv. oryzae (strain PXO99A): trpC, Indole-3-glycerol phosphate synthase (B2SL03; by sequence model)
- Xylella fastidiosa (strain 9a5c): trpC, Indole-3-glycerol phosphate synthase (Q9PGT5; by sequence model)
- Xylella fastidiosa (strain M12): trpC, Indole-3-glycerol phosphate synthase (B0U1P0; by sequence model)
- Xylella fastidiosa (strain M23): trpC, Indole-3-glycerol phosphate synthase (B2I6S5; by sequence model)
- Xylella fastidiosa (strain Temecula1 / ATCC 700964): trpC, Indole-3-glycerol phosphate synthase (Q87EX2; by sequence model)
- Yersinia pestis: trpC, Tryptophan biosynthesis protein TrpCF (Q8ZEG8)
- Zymomonas mobilis subsp. mobilis (strain ATCC 31821 / ZM4 / CP4): trpC, Indole-3-glycerol phosphate synthase (Q5NQ36; by sequence model)
- Zymomonas mobilis subsp. pomaceae (strain ATCC 29192 / DSM 22645 / JCM 10191 / CCUG 17912 / NBRC 13757 / NCIMB 11200 / NRRL B-4491 / Barker I): trpC, Indole-3-glycerol phosphate synthase (Q9XBM3)

Literature: PMID:32928960, PMID:7610197, PMID:5332729, PMID:30264228
